ST13 (Homo sapiens): relations recorded in Comparative Toxicogenomics Database
This database curates links between chemicals and genes. Its gene-to-gene pairs are inferred by rule, often only because both genes are linked to the same chemical, so the cited papers may not show a direct effect.

ST13 changes the state of ERBB2 [PMID 18655187].
ST13 has its state changed by ABCB1 [PMID 15112361, 18655187]; OGA; SLC22A1 [PMID 18655187, 24947867]; SLCO1A2 [PMID 18655187, 24947867]; SLCO1B1 [PMID 18655187, 24947867]; SLCO1B3 [PMID 18655187, 24947867]; SLCO2A1 [PMID 18655187, 24947867]; SLCO2B1 [PMID 18655187, 24947867]; SLCO5A1 [PMID 18655187, 24947867].
ST13 is affected by 2,3,7,8-tetrachlorodibenzodioxine [PMID 22298810, 34747641]; 2,4,6-tribromophenol [PMID 31675489]; 4,4'-sulfonyldiphenol [PMID 31945527]; Arsenic Trioxide [PMID 20458559]; Bisphenol B [PMID 34186270]; CD437 [PMID 12958071]; CGP 52608 [PMID 28238834]; Resveratrol [PMID 12569576]; acrolein [PMID 32699268]; acrylamide [PMID 32763439]; albendazole [PMID 16861626]; all-trans-retinoic acid [PMID 33167477]; alpha-pinene [PMID 32699268]; atrazine [PMID 22378314]; bis(2-chloroethyl) sulfide [PMID 19845377]; bisphenol A [PMID 20678512, 25181051, 29275510, 34186270]; bisphenol F [PMID 34186270]; butanal [PMID 26079696]; cadmium dichloride [PMID 24527689]; caffeine [PMID 31195006]; cobalt dichloride [PMID 17553155, 19376846]; copper(II) oxide [PMID 22077320]; copper(II) sulfate [PMID 19549813]; disodium selenite [PMID 18175754]; doxorubicin [PMID 29385562, 29803840].
ST13 is affected by enzyme inhibitor [PMID 23301498]; gamma-linolenic acid [PMID 20664735]; gold molecular entity [PMID 34973136]; ivermectin [PMID 16861626, 32959892]; methylarsonous acid [PMID 23487506]; ochratoxin A [PMID 26861962]; ozone [PMID 32699268]; pentachlorophenol [PMID 35550411]; quercetin [PMID 18655187]; temozolomide [PMID 31758290]; valproic acid [PMID 29154799]; volatile organic compound [PMID 32699268].
ST13 is in a complex with ERBB2; RORA.